MNXR178696: TRANS-RXNAVI-26408.ce.brachyexp.CPD-729_CPD-729

Reaction: (9S,13S,15Z)-12-oxophyto-10,15-dienoate [side 1] = (9S,13S,15Z)-12-oxophyto-10,15-dienoate [side 2]
Mass and charge balanced. Transport between compartments.
Compounds:
- (9S,13S,15Z)-12-oxophyto-10,15-dienoate (MNXM729361; chebi:57411), C18H27O3, charge -1, SMILES CC/C=C\C[C@@H]1C(=O)C=C[C@@H]1CCCCCCCC(=O)[O-]

The same reaction in each source database:
- ModelSEED rxn29356 (TRANS-RXNAVI-26408.ce.brachyexp.CPD-729_CPD-729): 12-OPDA [outside] = 12-OPDA [inside]
